A biochemical reaction

Equation
Dolichyl diphosphate + H2O <=> Dolichyl phosphate + Orthophosphate

Compounds
H2O (C00001, H2O)
Orthophosphate (C00009, H3PO4)
Dolichyl phosphate (C00110, C20H37O4P(C5H8)n)
Dolichyl diphosphate (C00621, C20H38O7P2(C5H8)n)

Substrate-product pairs
Dolichyl phosphate / Dolichyl diphosphate (RC00002)

Pathways
N-Glycan biosynthesis (map00510)
Metabolic pathways (map01100)

The reaction described above: dolichyl-diphosphate phosphohydrolase
KEGG reaction R01004

Enzymes
dolichyldiphosphatase (EC 3.6.1.43)

Orthologs
dolichyldiphosphatase (DOLPP1, K07252): human DOLPP1; budding yeast CAX4; Arabidopsis LPPgamma

Cross-references
RHEA: 14388
